# CLIP2
Organism: Homo sapiens
Identifier: Q9UDT6
Protein name: CAP-Gly domain-containing linker protein 2

Regulation collected from pathway and interaction resources:
- CLASP2 (CLIP-associating protein 2) activates CLIP2 [HPRD, SIGNOR; PMID 11290329, 15631994]
- CLASP1 (CLIP-associating protein 1) activates CLIP2 [SIGNOR; PMID 15631994]
- Binding partners, no direction known: MAX [SPIKE; PMID 20936779]

Intercellular roles and location: intracellular